MNXR114728: reaction in the MetaNetX namespace

Reaction: NDP-2,6-dideoxy-D-glycero-hex-2-enos-4-ulose = NDP-4-oxo-6-deoxy-D-mannose
Not balanced or not checked.
Compounds:
- NDP-2,6-dideoxy-D-glycero-hex-2-enos-4-ulose (MNXM165005; keggC:C21316), C11H17O13P2*, charge 0, SMILES [*][C@@H]1O[C@H](COP(=O)(O)OP(=O)(O)O[C@@H]2C=C(O)C(=O)[C@@H](C)O2)[C@@H](O)[C@H]1O
- NDP-4-oxo-6-deoxy-D-mannose (MNXM165008; keggC:C21315), C11H19O14P2*, charge 0, SMILES [*][C@@H]1O[C@H](COP(=O)(O)OP(=O)(O)O[C@H]2O[C@H](C)C(=O)[C@H](O)[C@@H]2O)[C@@H](O)[C@H]1O

The same reaction in each source database:
- KEGG R11431: NDP-4-oxo-6-deoxy-D-mannose <=> NDP-2,6-dideoxy-D-glycero-hex-2-enos-4-ulose
